Reaction: Cholesterol ester (from FULLR2) (MNXM10930) + 1-Docosatetraenoyglycerophosphoethanolamine (22:4, Delta 7, 10, 13, 16) (MNXM744826) = phosphatidylethanolamine (MNXM115) + cholesterol (MNXM726122)
Not balanced or not checked.
Compounds:
- Cholesterol ester (from FULLR2) (MNXM10930; biggM:xolest2_hs), C28H45O2*, charge 0, SMILES [*]C(=O)O[C@H]1CC[C@@]2(C)C(=CC[C@H]3[C@@H]4CC[C@H]([C@H](C)CCCC(C)C)[C@@]4(C)CC[C@@H]32)C1
- 1-Docosatetraenoyglycerophosphoethanolamine (22:4, Delta 7, 10, 13, 16) (MNXM744826; biggM:pe224_hs), C27H48NO7P, charge 0, SMILES CCCCC/C=C/C/C=C/C/C=C/C/C=C/CCCCCC(=O)OC[C@@H](O)COP(=O)(O)OCCN
- phosphatidylethanolamine (MNXM115; chebi:16038), C7H12NO8P*2, charge 0, SMILES [*]C(=O)OCC(COP(=O)(O)OCCN)OC([*])=O
- cholesterol (MNXM726122; chebi:16113), C27H46O, charge 0, SMILES CC(C)CCC[C@@H](C)[C@H]1CC[C@H]2[C@@H]3CC=C4C[C@@H](O)CC[C@]4(C)[C@H]3CC[C@]12C

The same reaction in each source database:
- BiGG: Cholesterol ester (from FULLR2) + 1-Docosatetraenoyglycerophosphoethanolamine (22:4, Delta 7, 10, 13, 16) = Chsterol c + Phosphatidylethanolamine (homo sapiens)

Names: Lecithin-Cholesterol Acyltransferase, Formation of 1-Docosatetraenoyglycerophosphoethanolamine (22:4, Delta 7, 10, 13, 16)

Source identifiers: BiGG LCAT42e
MetaNetX MNXR159131
